Drug: Spesolimab (USAN/INN)
KEGG drug D12066
Also called: Spesolimab (genetical recombination) (JAN); Spesolimab-sbzo; Spevigo (TN)

[Properties]
  Formula: C6480H9988N1736O2012S46
  Exact mass: 145787.9764
  Mol weight: 145878.0547
  Type: Peptide Monoclonal antibody
  Sequence: (Heavy chain) QVQLVQSGAE VKKPGASVKV SCKASGYSFT SSWIHWVKQA PGQGLEWMGE INPGNVRTNY NENFRNKVTM TVDTSISTAY MELSRLRSDD TAVYYCTVVF YGEPYFPYWG QGTLVTVSSA STKGPSVFPL APSSKSTSGG TAALGCLVKD YFPEPVTVSW NSGALTSGVH TFPAVLQSSG LYSLSSVVTV PSSSLGTQTY ICNVNHKPSN TKVDKRVEPK SCDKTHTCPP CPAPEAAGGP SVFLFPPKPK DTLMISRTPE VTCVVVDVSH EDPEVKFNWY VDGVEVHNAK TKPREEQYNS TYRVVSVLTV LHQDWLNGKE YKCKVSNKAL PAPIEKTISK AKGQPREPQV YTLPPSREEM TKNQVSLTCL VKGFYPSDIA VEWESNGQPE NNYKTTPPVL DSDGSFFLYS KLTVDKSRWQ QGNVFSCSVM HEALHNHYTQ KSLSLSPGK (Light chain) QIVLTQSPGT LSLSPGERAT MTCTASSSVS SSYFHWYQQK PGQAPRLWIY RTSRLASGVP DRFSGSGSGT DFTLTISRLE PEDAATYYCH QFHRSPLTFG AGTKLEIKRT VAAPSVFIFP PSDEQLKSGT ASVVCLLNNF YPREAKVQWK VDNALQSGNS QESVTEQDSK DSTYSLSSTL TLSKADYEKH KVYACEVTHQ GLSSPVTKSF NRGEC (Disulfide bridge: H22-H96, H146-H202, H222-L215, H228-H'228, H231-H'231, H263-H323, H369-H427, H'22-H'96, H'146-H'202, H'222-L'215, H'263-H'323, H'369-H'427, L23-L89, L135-L195, L'23-L'89, L'135-L'195)

[Efficacy]
  Antipsoriatic, Anti-IL-36 receptor antagonist

[Diseases]
  Generalized pustular psoriasis

[Targets]
  IL1RL2 (IL-36R)

[Pathways of the targets]
  Cytokine-cytokine receptor interaction (hsa04060)

[Class]
  Immunological agent
  DG02019  Interleukin inhibitor

[Classification]
  Anatomical Therapeutic Chemical (ATC) classification > L ANTINEOPLASTIC AND IMMUNOMODULATING AGENTS > L04 IMMUNOSUPPRESSANTS > L04A IMMUNOSUPPRESSANTS > L04AC Interleukin inhibitors > L04AC22 Spesolimab
  USP drug classification > Immunological Agents > Immunological Agents, Other > Interleukin Blockers > Spesolimab
  Therapeutic category of drugs in Japan > 3  Agents affecting metabolism > 39  Other agents affecting metabolism > 399  Miscellaneous > 3999  Others
  Drug groups > Immunological agent > DG02019  Interleukin inhibitor
  Drug classes > Immunological agent > DG02019  Interleukin inhibitor
  Target-based classification of drugs > Cytokines and receptors > Cytokine receptors > Interleukin receptors > IL1RL2 (IL-36R)
  New drug approvals in the USA [br08319.html] > New molecular entities and new therapeutic biological products
  New drug approvals in Japan [br08318.html] > Drugs with new active ingredients
  New drug approvals in the USA, Europe and Japan [br08328.html] > Approval dates by FDA, EMA and PMDA

[Comment]
  Treatment of immune and inflammatory disorders
  Therapeutic category: 3999
  ATC code: L04AC22
  Product: D12066<JP/US>

[Cross-references]
  CAS: 2097104-58-8
